# acid-activated urea channel
KEGG ortholog K03191
Symbol: ureI

## Pathways
* Epithelial cell signaling in Helicobacter pylori infection (map05120)

## Functional classification
* KEGG Orthology (KO) > Brite Hierarchies > Protein families: signaling and cellular processes > Transporters
* Transporters > Other transporters > Pores ion channels

## Cross-references
* TC: 1.A.29.1.3 1.A.29.1.4 1.A.29.1.5

## References
* Weeks DL et al. A H+-gated urea channel: the link between Helicobacter pylori urease and gastric colonization. Science 287:482-5 (2000) PMID:10642549 [H.pylori]
* Weeks DL and Sachs G. Sites of pH regulation of the urea channel of Helicobacter pylori. Mol Microbiol 40:1249-59 (2001) doi:10.1046/j.1365-2958.2001.02466.x
